Pmepa1: innate immunity interactions
Curated in InnateDB. Organism: Mus musculus.

Stat4 interacts with Pmepa1 (transcriptional regulation; Pmepa1 dna). chromatin immunoprecipitation array, CD4-positive helper T cell, PMID 19710469